Automatic matches of the figure's words to Homo sapiens gene names (unchecked): GAST, GRB2, MTOR, CEBPB

Paper: PMC4443896
Pathway figure: Activation of the JAK/STAT pathway in Behcet’s Disease
